Automatic matches of the figure's words to Homo sapiens gene names (unchecked): CYP11A1, STAR, CYP11B2, HSD3B2, CYP11B1
Automatic matches of the figure's words to Mus musculus gene names (unchecked): oh, Cyp11a1, Star, Cyp11b2, Hsd3b2, Cyp11b1

Caption: The adrenal cortex produces zone-specific steroids as a result of differential expression of steroidogenic enzymes. In the initial step of steroidogenesis, steroidogenic acute regulatory (StAR) protein is needed for the rate-limiting step of movement of cholesterol to the inner mitochondrial membrane, where cholesterol is cleaved by cholesterol side-chain cleavage (CYP11A1) to pregnenolone. Further steps of the steroidogenic pathway include the enzymes 3β-hydroxysteroid dehydrogenase type 2 (HSD3B2), 17α-hydroxylase, 17,20-lyase (CYP17), 21-hydrolylase (CYP21), 11β-hydroxylase (CYP11B1) and aldosterone synthase (CYP11B2).
Paper: Acute and Chronic Regulation of Aldosterone Production. Namita Hattangady, et al. Mol Cell Endocrinol. ;350(2):151-162. PMC3253327, F1
Pathway figure: Acute and Chronic Regulation of Aldosterone Production
